Pathway figure: Oleic acid signaling in human renal cell carcinoma (RCC)
Paper: Effects of oleic acid on cell proliferation through an integrin-linked kinase signaling pathway in 786-O renal cell carcinoma cells. ZHENHUA LIU, et al. Oncol Lett. 2013 Apr;5(4):1395-1399. PMC3629253, F5

Caption: Schematic representation of oleic acid signaling in human renal cell carcinoma (RCC). Oleic acid activates the Akt pathway through stimulation of ILK, identified as one of the kinases with PDK-2 activity in human RCC. The mechanisms involved in this action are not well understood but may be GPR40-dependent. FFA, free fatty acid; GPR40, G protein-coupled receptor 40; ILK, integrin-linked kinase; PTEN, phosphatase and tensin homolog deleted on chromosome 10; P(4,5)P2, phosphatidylinositol-4,5-bisphosphate; P(3,4,5)P3, phosphatidylinositol-3,4,5-trisphosphate.
